BioModels BIOMD0000000101: Vilar2006_TGFbeta

Organism: cellular organisms
Publication: PMID 16446785
Annotated as: Reactome REACT_6844.3, GO:0007179, KEGG hsa04350

The model reproduces Fig 5A of the paper. The ligand concentration is increased from 3E-5 to 0.01 at time t=2500 to ensure that the system reaches steady state. Hence, the time t=0 of the paper corresponds to t=2500 in the model. The peak value of the active ligand receptor complex is off by a value of 1.25, the authors have stated that this discrepancy is due to the fact that the figure in the paper corresponds to a slightly different parameter set. The model was successfully tested on MathSBML.

Compartments: Plasma membrane (size 1) GO:0005886; Endosome (size 1) GO:0005768

Species
- Receptor 1: symbol RI; in Plasma membrane; initial 20; UniProt P36897 TGFBR1
- Receptor 2: symbol RII; in Plasma membrane; initial 20; UniProt P37173 TGFBR2
- ligand receptor complex-plasma membrane: symbol lRIRII; in Plasma membrane; initial 0; UniProt P01137 TGFB1; UniProt P36897 TGFBR1; UniProt P37173 TGFBR2
- ligand receptor complex-endosome: symbol lRIRII_endo; in Endosome; initial 40; UniProt P01137 TGFB1; UniProt P36897 TGFBR1; UniProt P37173 TGFBR2
- Receptor 1-endosome: symbol RI_endo; in Endosome; initial 0; UniProt P36897 TGFBR1
- Receptor 2 endosome: symbol RII_endo; in Endosome; initial 0; UniProt P37173 TGFBR2

Reactions
1. Ligand receptor complex formation: Receptor 2 + Receptor 1 => ligand receptor complex-plasma membrane
   rate = ka * ligand * RI * RII
   GO:0050431, GO:0007181
2. Ligand receptor complex constitutive degradation: ligand receptor complex-plasma membrane => (nothing)
   rate = kcd * lRIRII
   GO:0030512
3. Ligand independent complex degradation: ligand receptor complex-plasma membrane => (nothing)
   rate = klid * lRIRII
   GO:0030512
4. Ligand receptor complex internalization: ligand receptor complex-plasma membrane => ligand receptor complex-endosome
   rate = ki * lRIRII
   GO:0030511
5. RI synthesis: (nothing) => Receptor 1
   rate = pRI
   GO:0006412
6. RI constitutive degradation: Receptor 1 => (nothing)
   rate = kcd * RI
   GO:0032801
7. RI internalization: Receptor 1 => Receptor 1-endosome
   rate = ki * RI
   GO:0031623
8. RI recycling: Receptor 1-endosome => Receptor 1
   rate = kr * RI_endo
   GO:0001881
9. Ligand Receptor complex recycling: ligand receptor complex-endosome => Receptor 1 + Receptor 2
   rate = kr * lRIRII_endo
   GO:0001881
10. RII synthesis: (nothing) => Receptor 2
   rate = pRII
   GO:0006412
11. RII constitutive degradation: Receptor 2 => (nothing)
   rate = kcd * RII
   GO:0032801
12. RII internalization: Receptor 2 => Receptor 2 endosome
   rate = ki * RII
   GO:0031623
13. RII recycling: Receptor 2 endosome => Receptor 2
   rate = kr * RII_endo
   GO:0001881

Parameters
ka = 1; ligand = 3e-05; kcd = 0.0277778; klid = 0.25; ki = 0.333333; pRI = 8; kr = 0.0333333; alpha = 1; pRII = 4

Events
- event_0000001: when time >= 2500, set ligand = 0.01